# CRY2
Type: protein
Organism: Homo sapiens
Identifier: Q49AN0
Protein name: Cryptochrome-2

Curated causal relations that act on it:
- ARNTL (Basic helix-loop-helix ARNT-like protein 1) increases the expression of CRY2 by transcriptional regulation (indirect).
  Evidence (PMID 22750052): Mammalian clocks are primarily based on a transcription and translation feedback loop in which a heterodimeric complex of the transcription factors CLOCK (circadian locomotor output cycles kaput) and BMAL1 (brain and muscle Arnt-like protein 1) activates the expression of its own repressors, the period (PER1-3) and cryptochrome (CRY1,2) proteins.
- BMAL1/NPAS2 (complex: CLOCK, NPAS2) increases the expression of CRY2 by transcriptional regulation.
  Evidence (PMID 20817722; Homo sapiens): The mammalian clock is regulated at the cellular level by a transcriptional/translational feedback loop. BMAL1/clock (or NPAS2) heterodimers activate the expression of the period (PER) and cryptochrome (CRY) genes acting as transcription factors directed to the PER and CRY promoters via E-box elements.
- CLOCK (Circadian locomoter output cycles protein kaput) increases the expression of CRY2 by transcriptional regulation (indirect).
  Evidence (PMID 22750052): Mammalian clocks are primarily based on a transcription and translation feedback loop in which a heterodimeric complex of the transcription factors CLOCK (circadian locomotor output cycles kaput) and BMAL1 (brain and muscle Arnt-like protein 1) activates the expression of its own repressors, the period (PER1-3) and cryptochrome (CRY1,2) proteins.
- CLOCK/BMAL1 (complex: ARNTL, CLOCK) increases the expression of CRY2 by transcriptional regulation (indirect).
  Evidence (PMID 22750052): Mammalian clocks are primarily based on a transcription and translation feedback loop in which a heterodimeric complex of the transcription factors CLOCK (circadian locomotor output cycles kaput) and BMAL1 (brain and muscle Arnt-like protein 1) activates the expression of its own repressors, the period (PER1-3) and cryptochrome (CRY1,2) proteins.
- FBXL3 (F-box/LRR-repeat protein 3) destabilizes CRY2 by binding.
  Evidence (PMID 17463251; Homo sapiens, HEK-293 cell): We found that both Cry1 and Cry2 proteins are ubiquitinated and degraded via the SCF(Fbxl3) ubiquitin ligase complex. This regulation by SCF(Fbxl3) is a prerequisite for the efficient and timely reactivation of Clock-Bmal1 and the consequent expression of Per1 and Per2, two regulators of the circadian clock that display tumor suppressor activity. HEK293T cells were transfected with Cry2, Skp1, Cul1, and Roc1 in the absence or presence of either FLAG-tagged Fbxl3 or a FLAG-tagged Fbxl3(ΔF-box) mutant. Fbxl3, but not an inactive Fbxl3(ΔF-box) mutant (4), induced the ubiquitination of Cry2 (Fig. 2D), which supports the notion that the effect of Fbxl3 on Cry2 is direct.
- Cullin 1-RBX1-Skp1 (complex: RBX1, SKP1, CUL1) destabilizes CRY2 by polyubiquitination.
  Evidence (PMID 17463251; Homo sapiens, HEK-293 cell): We found that both Cry1 and Cry2 proteins are ubiquitinated and degraded via the SCF(Fbxl3) ubiquitin ligase complex. This regulation by SCF(Fbxl3) is a prerequisite for the efficient and timely reactivation of Clock-Bmal1 and the consequent expression of Per1 and Per2, two regulators of the circadian clock that display tumor suppressor activity. HEK293T cells were transfected with Cry2, Skp1, Cul1, and Roc1 in the absence or presence of either FLAG-tagged Fbxl3 or a FLAG-tagged Fbxl3(ΔF-box) mutant. Fbxl3, but not an inactive Fbxl3(ΔF-box) mutant (4), induced the ubiquitination of Cry2 (Fig. 2D), which supports the notion that the effect of Fbxl3 on Cry2 is direct.